References for The Iron-Regulated Secreted Exoprotein (IrsA) Family (TC 8.A.247)
============================================================

Lopez, A.E., J. Mayoral, H. Zheng, and N.P. Cianciotto. (2024). IrsA, a novel, iron-regulated exoprotein that facilitates growth in low-iron conditions and modulates biofilm formation. Microbiol Spectr e0231324. [Epub: Ahead of Print]